Organism: Mus musculus
Source: CORUM 5.0

Subunits:
1. Axin1
2. Btrc
3. Gsk3b
4. Nfe2l2

Complex: NRF2- Axin1-GSK-3beta-TrCP  complex